Reaction: 2-Succinylbenzoyl-CoA <-> Coenzyme A + 1,4-Dihydroxy-2-naphthoate (SABIO-RK)